KPNA5: pathway-derived functional interactions
Reactome functional interaction network. Organism: Homo sapiens.

KPNA5 is acted on by [catalysis] AAAS, NDC1, NUP107, NUP133, NUP153, NUP155, NUP160, NUP188, NUP205, NUP210, NUP214, NUP35, NUP37, NUP42, NUP43, NUP50, NUP54, NUP58, NUP62, NUP85, NUP88, NUP93, NUP98, POM121, POM121C, RAE1, RANBP2, SEC13, SEH1L, TPR.
KPNA5 is inhibited by (-) [inhibition] ISG15.